Organism: Janthinobacterium sp. (strain Marseille) (Minibacterium massiliensis)

Sub-pathway: L-leucine from 3-methyl-2-oxobutanoate
Step 2 of 4: 3-isopropylmalate dehydratase large subunit, gene leuC (mma_2172), UniProt A6T015, EC 4.2.1.33
  (2R,3S)-3-isopropylmalate = (2S)-2-isopropylmalate [RHEA:32287]
  Cofactors: [4Fe-4S] cluster
  Evidence for the pathway: by sequence model

Pathway: L-leucine biosynthesis (amino-acid biosynthesis) in Janthinobacterium sp. (strain Marseille) (Minibacterium massiliensis).
